Ortholog: thioesterase CepJ
KEGG ortholog K16434
Symbol: cepJ

Pathways:
- Biosynthesis of vancomycin group antibiotics (map01055)

Functional classification:
- KEGG Orthology (KO) > Brite Hierarchies > Protein families: metabolism > Polyketide biosynthesis proteins
- Polyketide biosynthesis proteins > Nonribosomal peptide tailoring proteins > Thioesterase

References:
- Xu L et al. Complete genome sequence and comparative genomic analyses of the vancomycin-producing Amycolatopsis orientalis. BMC Genomics 15:363 (2014) doi:10.1186/1471-2164-15-363
